Pathway figure: Insights into amphicarpy from the compact genome of the legume Amphicarpaea edgeworthii
Paper: Insights into amphicarpy from the compact genome of the legume Amphicarpaea edgeworthii . Yiyang Liu, et al. Plant Biotechnol J. 2021 May;19(5):952-965. PMC8131047, F5

Caption: The phenotypic and seed coat structure and the gene expression profiles related to cutin and wax biosynthetic pathways in aerial and subterranean seeds in A. edgeworthii. (a) The comparison of the phenotype and seed coat anatomy by staining cross‐section and electron microscope scanning of aerial and subterranean seeds. The image of aerial and subterranean seeds with bar = 1 cm (top), seed coat structure of aerial seeds (middle), and subterranean seeds (bottom) with bar = 10 μm. Abbreviations: C = cuticle, H = hourglass cell, Pal = palisade cell layer, Par = parenchyma cell layer; (b) The cutin and wax biosynthetic pathways and related gene expression in aerial and subterranean seeds. In the endoplasmic reticulum (ER) of plant epidermal cells, both cutin and wax synthesis initiate from C16/C18‐CoA. Very‐long‐chain acyl‐CoAs resulting from the fatty acid elongase (FAE) complex with CER6, CER10, PAS2, and KCR1 and then divides into the alcohol‐forming pathway to produces very‐long‐chain (VLC)‐primary alcohols (1’ alcohols) and wax esters and the alkane‐forming pathway that leads to the formation of VLC‐alkanes alcohols (2’ alcohols) and ketones. And cutin was synthesized through 16‐OH C16‐CoA, 10,16‐diOH C16‐CoA and 10,16‐diOH C16‐Glycerol with long‐chain acyl‐coenzyme A synthase (LACS), CYP86 subfamily of cytochrome P450s (CYP86Y4), CYP77 subfamily encoded midchain hydroxylase (CYP77A6), and Glycerol‐3‐phosphate acyltransferase (GPAT 6). The wax and cutin precursor were exported from the plasma membrane (PM) to the extracellular matrix by ABC transporters (ABCG11 and 32) and delivered to the cuticle.
